Possible Homo sapiens genes, matched automatically to the figure's text: GALT, GALE, MICE, GAL, KL
Possible Mus musculus genes, matched automatically to the figure's text: Galt, Cm, oh, Gale, 106821731, Gal, te, Pd, Kl, nd

Caption: Linking the MGI and MouseCyc databases. (a) Details of the MGI entry for the galactose-1-phosphate uridyl transferase (Galt) gene now include the list of biochemical pathways (shown in bold) associated with this gene. (b) Graphical representation of the Leloir pathway and the position of the GALT enzyme within it. (c) MouseCyc entry for the GALT enzyme, showing the description of the disease associated with the human ortholog of the mouse GALT enzyme.
Paper: MouseCyc: a curated biochemical pathways database for the laboratory mouse. Alexei V Evsikov, et al. Genome Biol. 2009;10(8):R84-R84. PMC2745765, F3
Pathway figure: Linking the MGI and MouseCyc databases
